N(2)-acetyl-L-citrulline + H2O = L-citrulline + acetate
Rhea reaction RHEA:61092

Left side:
- N(2)-acetyl-L-citrulline [N-acetyl-L-citrullinate]: CHEBI:58765; formula C8H14N3O4, charge -1; SMILES CC(=O)N[C@@H](CCCNC(N)=O)C(=O)[O-]
- H2O [water]: CHEBI:15377; formula H2O, charge 0; SMILES O
Right side:
- L-citrulline [L-citrulline zwitterion]: CHEBI:57743; formula C6H13N3O3, charge 0; SMILES NC(=O)NCCC[C@H]([NH3+])C(=O)[O-]
- acetate: CHEBI:30089; formula C2H3O2, charge -1; SMILES CC(=O)[O-]
Reaction SMILES (left to right): CC(=O)N[C@@H](CCCNC(N)=O)C(=O)[O-].[H]O[H]>>NC(=O)NCCC[C@H]([NH3+])C(=O)[O-].CC(=O)[O-]
Status: approved, chemically balanced.
Gene Ontology function: GO:0043909 N-acetylcitrulline deacetylase activity
Cross-references: MetaCyc RXN-7933; KEGG R09107

Enzymes curated in Swiss-Prot (1 proteins, 1 organisms):
- Xanthomonas campestris pv. campestris (strain ATCC 33913 / DSM 3586 / NCPPB 528 / LMG 568 / P 25): argE', N-acetyl-L-citrulline deacetylase (Q8P8J5; physiological direction left-to-right; experimental; PMID:16511126, PMID:16585758)

Literature: PMID:16511126, PMID:16585758, PMID:16750290
